An enzyme class
Reactions measured:
- ATP + Pseudouridine <-> ADP + Pseudouridine 5'-phosphate

EC 2.7.1.83, pseudouridine kinase (SABIO-RK enzyme)
Other names: ATP:pseudouridine 5'-phosphotransferase; pseudouridine kinase (phosphorylating)
Class: Transferases > Transferring phosphorous-containing groups > Phosphotransferases with an alcohol group as acceptor